A compound

Properties:
- Formula: C23H32O2
- Exact mass: 340.2402
- Mol weight: 340.499

The compound described above: 5alpha,17alpha-Pregn-2-en-20-yn-17-ol acetate
KEGG compound C15186
Also called: 17alpha-Ethynyl-5alpha-androst-2-en 17beta-acetate

Cross-references:
- CAS: 124-85-6
- PubChem: 17396183
- ChEBI: 79703
- NIKKAJI: J2.790.330D
